Organism: Homo sapiens

Regulation collected from pathway and interaction resources:
1. GUCY2D (Retinal guanylyl cyclase 1) acts on [this gene product] [HPRD, PhosphoPoint, Wang; PMID 9931003]
2. GUCY2F (Retinal guanylyl cyclase 2) acts on [this gene product] [HPRD, PhosphoPoint, Wang; PMID 9698373]
3. Signalling regulators without a cited paper, each acts on [this gene product]: PRKACA [iPTMnet]
4. AR (Androgen receptor) regulates transcription of [this gene product] [HTRIdb; PMID 20610535]

Intercellular roles and location: intracellular, ligand, plasma membrane

Target: GUCA1B
Identifier: Q9UMX6
Protein name: Guanylyl cyclase-activating protein 2